Pathway figure: Endocannabinoid signalling and the deteriorating brain
Paper: Endocannabinoid signalling and the deteriorating brain. Vincenzo Di Marzo, et al. Nat Rev Neurosci. ;16(1):30-42. PMC4471876, Figure 2
Automatic matches of the figure's words to Homo sapiens gene names (unchecked): CNR1, PRKACG, PRKAR2A, PRKAR2B, GRM4, GRM5, GRM3, GRM6, GRM7, GRM2, GRM8, CASP14, CD36, GRM1, PRKACB, PRKAR1A, PRKAR1B, PRKACA

Caption: Ageing is accompanied by changes in cellular processes, impairments in the integration of cellular activities, and deficits in physiological functions. a | At the cellular level, important hallmarks of ageing in the CNS are impairments in mitochondrial functions, disruption of proteostasis and autophagy, and alterations in signalling pathways involved in nutrient sensing, such as the mammalian target of rapamycin (mTOR) pathway. Endocannabinoids (eCBs) act as intracellular signalling molecules that modulate mitochondrial activity through cannabinoid type 1 (CB1) receptors located either in the plasma membrane or on lysosomes (l-CB1) and possibly mitochondria (m-CB1). In particular, activation of m-CB1 seems to reduce mitochondrial respiration, and to decrease mitochondrial cyclic AMP levels and protein kinase A (PKA) activity. CB1 receptors located on lysosomes enhance the intracellular release of Ca2+, increase the permeability of lysosomes and the release of cathepsin D. CB1 receptors on the cell surface also stimulate mTOR signalling, through an Akt-dependent mechanism, resulting in an enhanced activity of phosphoprotein 70 ribosomal protein S6 kinase (p70S6K). The mechanism by which cannabinoids stimulate autophagy is not entirely clear (indicated by a question mark), and is probably independent of mTOR. b | At the tissue level, disruption of intercellular communication is another hallmark of ageing. Endocannabinoids are best known as signalling molecules for short-range cell–cell communication. At synapses they provide a retrograde feedback system, in which activation of presynaptic CB1 receptors reduces neurotransmitter release probability. Endocannabinoids also modulate the activity of astrocytes and microglia. These cells may also be a source for brain endocannabinoids (eCBs). Increased numbers of activated microglia and astrocytes are typically found in the ageing brain and result in an increased production of pro-inflammatory cytokines (PICs). This process leads to a change towards a more pro-inflammatory milieu in the brain. c | At the organism level, eCBs modulate the activity of several systems that are important in ageing, such as metabolic processes or hypothalamic activity. Cannabinoids are generally protective against age-related pathologies, including neuroinflammation and neurodegeneration. They also protect against some age-related pathologies outside the CNS, such as osteoporosis. Akt, serine/threonine Akt; DAG, diacylglycerol; DAGLs, diacylglycerol lipases; DSI, depolarization-induced suppression of inhibitory neurotransmission; Glu, Glutamate; IC, intracellular; mGluR, metabotropic glutamate receptor; NMDA, N-methyl-D-aspartate; PKA, protein kinase A; TRP, transient receptor potential channel.
